Pathway: AMP biosynthesis via salvage pathway
Organism: Salmonella schwarzengrund (strain CVM19633)

Class: Purine metabolism

Sub-pathway: AMP from ADP
Step 1 of 1: Adenylate kinase, gene adk (SeSA_A0550), UniProt B4TMG6, EC 2.7.4.3
  AMP + ATP = 2 ADP [RHEA:12973]
  Location: Cytoplasm
  Evidence for the pathway: by sequence model

Sub-pathway: AMP from adenine
Step 1 of 1: Adenine phosphoribosyltransferase, gene apt (SeSA_A0543), UniProt B4TMG1, EC 2.4.2.7
  AMP + diphosphate = 5-phospho-alpha-D-ribose 1-diphosphate + adenine [RHEA:16609]
  Location: Cytoplasm
  Function: Catalyzes a salvage reaction resulting in the formation of AMP, that is energically less costly than de novo synthesis.
  Evidence for the pathway: by sequence model
